# (8Z,11Z)-Icosadienoyl-CoA
KEGG compound C21937
Also called: (8Z,11Z)-Eicosadienoyl-CoA; 8Z,11Z-Eicosadienoyl-CoA

Properties:
- Formula: C41H70N7O17P3S
- Exact mass: 1057.3762
- Mol weight: 1058.02

Reactions:
- Icosenoyl-CoA + 2 Ferrocytochrome b5 + Oxygen + 2 H+ <=> (8Z,11Z)-Icosadienoyl-CoA + 2 Ferricytochrome b5 + 2 H2O (R12168, EC 1.14.19.3)
- (8Z,11Z)-Icosadienoyl-CoA + 2 Ferrocytochrome b5 + Oxygen + 2 H+ <=> (5Z,8Z,11Z)-Icosatrienoyl-CoA + 2 Ferricytochrome b5 + 2 H2O (R12169, EC 1.14.19.44)

Pathways:
- Biosynthesis of unsaturated fatty acids (map01040)
- Fatty acid metabolism (map01212)

Classification:
- Lipids > FA  Fatty acyls > FA07 Fatty esters > FA0705 Fatty acyl CoAs

Cross-references:
- PubChem: 376218970
